Cisplatin (part 32 of 34)
Homo sapiens, Comparative Toxicogenomics Database, MeSH D002945

- Cisplatin results in increased positive regulation of apoptotic process, in Colon, Cell Line, Tumor (PMID 24563380, 34822033)
- Cisplatin results in increased positive regulation of apoptotic process, in Kidney, Epithelial Cells, Cell Line (PMID 24980261)
- Cisplatin results in increased positive regulation of apoptotic process, in Kidney Tubules, Proximal, Cell Line (PMID 37863467)
- Cisplatin results in increased positive regulation of apoptotic process, in Ovary, Cell Line, Tumor (PMID 24999622, 25159039, 34931434)
- Cisplatin results in increased positive regulation of apoptotic process, in Lung, Cell Line, Tumor (PMID 23482746, 27392435, 37689368)
- Cisplatin results in increased positive regulation of apoptotic process, in Larynx, Epithelial Cells, Cell Line, Tumor (PMID 18483502)
- Cisplatin results in increased positive regulation of apoptotic process, in HeLa Cells (PMID 15703382)
- Cisplatin results in increased positive regulation of apoptotic process, in Prostate, Cell Line, Tumor (PMID 27815112)
- Cisplatin results in increased positive regulation of apoptotic process, in Bronchi, Epithelial Cells, Cell Line (PMID 28624442)
- Cisplatin results in increased positive regulation of apoptotic process, in Bronchi, Epithelial Cells, Cell Line, Transformed (PMID 28624442)
- Cisplatin results in increased positive regulation of apoptotic process, in Bronchi, Epithelial Cells, Neoplastic Stem Cells (PMID 28624442)
- Cisplatin results in increased positive regulation of apoptotic process, in Neural Stem Cells, Cell Line, Tumor (PMID 27840903, 30871063)
- Cisplatin results in increased positive regulation of apoptotic process, in A549 Cells (PMID 29857117)
- Cisplatin results in increased positive regulation of apoptotic process, in Mammary Glands, Human, Cell Line, Tumor (PMID 20798217)
- Cisplatin results in increased positive regulation of apoptotic process, in Neuroglia, Cell Line, Tumor (PMID 32800223)
- Cisplatin results in increased positive regulation of apoptotic process, in Stomach, Cell Line, Tumor (PMID 34826200)
- CP-673,451 promotes the reaction [Cisplatin results in increased positive regulation of apoptotic process], in A549 Cells (PMID 29857117)
- CYP26A1 protein inhibits the reaction [Cisplatin results in increased positive regulation of apoptotic process], in HeLa Cells (PMID 15703382)
- CYP26A1 protein inhibits the reaction [Tretinoin promotes the reaction [Cisplatin results in increased positive regulation of apoptotic process]], in HeLa Cells (PMID 15703382)
- Estrogens inhibits the reaction [Cisplatin results in increased positive regulation of apoptotic process], in Lung, Cell Line, Tumor (PMID 23482746)
- FAM83A protein inhibits the reaction [Cisplatin results in increased positive regulation of apoptotic process], in Ovary, Cell Line, Tumor (PMID 34931434)
- fangchinoline promotes the reaction [Cisplatin results in increased positive regulation of apoptotic process], in Lung, Cell Line, Tumor (PMID 37689368)
- FASLG protein affects the reaction [andrographolide promotes the reaction [Cisplatin results in increased positive regulation of apoptotic process]], in Colon, Cell Line, Tumor (PMID 24563380)
- FBP1 protein inhibits the reaction [[sodium bichromate results in decreased response to antineoplastic agent] inhibits the reaction [Cisplatin results in increased positive regulation of apoptotic process]], in Bronchi, Epithelial Cells, Neoplastic Stem Cells (PMID 28624442)
- [Glycyrrhizic Acid co-treated with Cisplatin] results in increased positive regulation of apoptotic process, in Ovary, Cell Line, Tumor (PMID 37659683)
- Hemin promotes the reaction [Cisplatin results in increased positive regulation of apoptotic process], in Prostate, Cell Line, Tumor (PMID 27815112)
- Inositol inhibits the reaction [Cisplatin results in increased positive regulation of apoptotic process], in Kidney Tubules, Proximal, Cell Line (PMID 37863467)
- jinfukang promotes the reaction [Cisplatin results in increased positive regulation of apoptotic process], in Lung, Cell Line, Tumor (PMID 27392435)
- [lanthanum chloride co-treated with Cisplatin] results in increased positive regulation of apoptotic process, in MDA-MB-231 Cells (PMID 38253231)
- [pitavastatin co-treated with Cisplatin] results in increased positive regulation of apoptotic process, in HeLa Cells (PMID 38053498)
- Progesterone inhibits the reaction [Cisplatin results in increased positive regulation of apoptotic process], in Lung, Cell Line, Tumor (PMID 23482746)
- Quercetin inhibits the reaction [Cisplatin results in increased positive regulation of apoptotic process], in Ovary, Cell Line, Tumor (PMID 24999622)
- RASAL2 protein inhibits the reaction [Cisplatin results in increased positive regulation of apoptotic process], in Stomach, Cell Line, Tumor (PMID 34826200)
- [sodium bichromate results in decreased response to antineoplastic agent] inhibits the reaction [Cisplatin results in increased positive regulation of apoptotic process], in Bronchi, Epithelial Cells, Cell Line, Transformed (PMID 28624442)
- [sodium bichromate results in decreased response to antineoplastic agent] inhibits the reaction [Cisplatin results in increased positive regulation of apoptotic process], in Bronchi, Epithelial Cells, Neoplastic Stem Cells (PMID 28624442)
- sulforaphane affects the reaction [Cisplatin results in increased positive regulation of apoptotic process], in Ovary, Cell Line, Tumor (PMID 25159039)
- TP53 protein inhibits the reaction [USP39 protein inhibits the reaction [Cisplatin results in increased positive regulation of apoptotic process]], in HCT116 Cells (PMID 34822033)
- Tretinoin promotes the reaction [Cisplatin results in increased positive regulation of apoptotic process], in HeLa Cells (PMID 15703382)
- [[trigonelline results in increased response to antineoplastic agent] which results in increased susceptibility to Cisplatin] which results in increased positive regulation of apoptotic process, in Lung, Cell Line, Tumor (PMID 33148531)
- USP39 protein inhibits the reaction [Cisplatin results in increased positive regulation of apoptotic process], in Colon, Cell Line, Tumor (PMID 34822033)
- zinc protoporphyrin inhibits the reaction [Cisplatin results in increased positive regulation of apoptotic process], in Prostate, Cell Line, Tumor (PMID 27815112)
- 4-acetylantroquinonol B promotes the reaction [Cisplatin results in increased positive regulation of cell death], in Ovary, Epithelial Cells, Cell Line, Tumor (PMID 28408137)
- ANXA4 protein inhibits the reaction [Cisplatin results in increased positive regulation of cell death], in Endometrium, Cell Line, Tumor (PMID 24150977)
- bafilomycin A1 promotes the reaction [Cisplatin results in increased positive regulation of cell death], in Neural Stem Cells, Cell Line, Tumor (PMID 30871063)
- bardoxolone methyl inhibits the reaction [Cisplatin results in increased positive regulation of cell death], in Kidney Tubules, Proximal, Cells, Cultured (PMID 27480280)
- [Betulinic Acid analog binds to Cisplatin] which results in increased positive regulation of cell death, in Neuroglia, Cell Line, Tumor (PMID 31586452)
- Chloroquine promotes the reaction [Cisplatin results in increased positive regulation of cell death], in Neural Stem Cells, Cell Line, Tumor (PMID 30871063)
- [Cisplatin co-treated with Paclitaxel] inhibits the reaction [Cisplatin results in increased positive regulation of cell death], in Ovary, Cell Line, Tumor (PMID 20705681)
- [Cisplatin co-treated with Paclitaxel] inhibits the reaction [Doxorubicin results in increased positive regulation of cell death], in Ovary, Cell Line, Tumor (PMID 20705681)
- [Cisplatin co-treated with Paclitaxel] inhibits the reaction [Methotrexate results in increased positive regulation of cell death], in Ovary, Cell Line, Tumor (PMID 20705681)
- [Cisplatin co-treated with Paclitaxel] inhibits the reaction [Paclitaxel results in increased positive regulation of cell death], in Ovary, Cell Line, Tumor (PMID 20705681)
- Cisplatin promotes the reaction [4-acetylantroquinonol B results in increased positive regulation of cell death], in Ovary, Epithelial Cells, Cell Line, Tumor (PMID 28408137)
- Cisplatin promotes the reaction [Copper Sulfate results in increased positive regulation of cell death], in Ovary, Cell Line, Tumor (PMID 24132751)
- Cisplatin results in increased positive regulation of cell death, in MCF-7 Cells (PMID 22552402, 22659117, 24736981)
- Cisplatin results in increased positive regulation of cell death, in Prostate, Cell Line, Tumor (PMID 22659117, 28465190)
- Cisplatin results in increased positive regulation of cell death, in Ovary, Cell Line, Tumor (PMID 20705681, 22659117, 23053666)
- Cisplatin results in increased positive regulation of cell death, in HT29 Cells (PMID 22659117)
- Cisplatin results in increased positive regulation of cell death, in Breast, Cell Line, Tumor (PMID 25091475)
- Cisplatin results in increased positive regulation of cell death, in Endometrium, Cell Line, Tumor (PMID 24150977)
- Cisplatin results in increased positive regulation of cell death, in Melanocytes, Cell Line, Tumor (PMID 25594011, 27806920)
- Cisplatin results in increased positive regulation of cell death, in Kidney Tubules, Epithelial Cells, Cell Line (PMID 25841332)
- Cisplatin results in increased positive regulation of cell death, in Stomach, Epithelium, Cell Line, Tumor (PMID 22490514)
- Cisplatin results in increased positive regulation of cell death, in Bone and Bones, Cell Line, Tumor (PMID 23911960, 31978392)
- Cisplatin results in increased positive regulation of cell death, in Epithelial Cells, Cell Line, Tumor (PMID 19548002)
- Cisplatin results in increased positive regulation of cell death, in Bone and Bones, Osteocytes, Cell Line, Tumor (PMID 25078587)
- Cisplatin results in increased positive regulation of cell death, in HeLa Cells (PMID 23900706)
- Cisplatin results in increased positive regulation of cell death, in Pleura, Epithelial Cells, Cell Line, Tumor (PMID 25896339)
- Cisplatin results in increased positive regulation of cell death, in Neuroglia, Cell Line, Tumor (PMID 27806920, 31586452, 31978392)
- Cisplatin results in increased positive regulation of cell death, in Kidney Tubules, Proximal, Cells, Cultured (PMID 27480280)
- Cisplatin results in increased positive regulation of cell death, in Lung, Cell Line, Tumor (PMID 27806920)
- Cisplatin results in increased positive regulation of cell death, in Hep G2 Cells (PMID 27806920)
- Cisplatin results in increased positive regulation of cell death, in Ovary, Epithelial Cells, Cell Line, Tumor (PMID 28408137)
- Cisplatin results in increased positive regulation of cell death, in Prostate, Cell Line, Transformed (PMID 28465190)
- Cisplatin results in increased positive regulation of cell death, in Keratinocytes, Cell Line, Transformed (PMID 28465190)
- Cisplatin results in increased positive regulation of cell death, in Mammary Glands, Human, Cell Line, Tumor (PMID 28465190)
- Cisplatin results in increased positive regulation of cell death, in Neural Stem Cells, Cell Line, Tumor (PMID 28465190, 31978392)
- Cisplatin results in increased positive regulation of cell death, in HCT116 Cells (PMID 29471073)
- Cisplatin results in increased positive regulation of cell death, in Mouth, Keratinocytes, Cells, Cultured (PMID 29054700)
- Cisplatin results in increased positive regulation of cell death, in Kidney Tubules, Proximal, Epithelial Cells, Cell Line (PMID 29197217)
- Cisplatin results in increased positive regulation of cell death, in Mouth, Cell Line, Tumor (PMID 34019859)
- Cisplatin results in increased positive regulation of cell death, in Kidney, Cell Line (PMID 40323313)
- CLDN3 protein promotes the reaction [Cisplatin results in increased positive regulation of cell death], in Ovary, Cell Line, Tumor (PMID 23053666)
- CLDN4 protein promotes the reaction [Cisplatin results in increased positive regulation of cell death], in Ovary, Cell Line, Tumor (PMID 23053666)
- cobaltiprotoporphyrin inhibits the reaction [Cisplatin results in increased positive regulation of cell death], in Stomach, Epithelium, Cell Line, Tumor (PMID 22490514)
- FGF7 protein inhibits the reaction [Cisplatin results in increased positive regulation of cell death], in Mouth, Keratinocytes, Cells, Cultured (PMID 29054700)
- Fomepizole inhibits the reaction [Cisplatin results in increased positive regulation of cell death], in Kidney, Cell Line (PMID 40323313)
- ginsenoside Rg1 promotes the reaction [Cisplatin results in increased positive regulation of cell death], in HeLa Cells (PMID 23900706)
- HMOX1 protein inhibits the reaction [Cisplatin results in increased positive regulation of cell death], in Stomach, Epithelium, Cell Line, Tumor (PMID 22490514)
- homoorientin promotes the reaction [Cisplatin results in increased positive regulation of cell death], in Mouth, Cell Line, Tumor (PMID 34019859)
- ITGAV protein inhibits the reaction [Cisplatin results in increased positive regulation of cell death], in Melanocytes, Cell Line, Tumor (PMID 25594011)
- KEAP1 protein promotes the reaction [Cisplatin results in increased positive regulation of cell death], in Kidney Tubules, Epithelial Cells, Cell Line (PMID 25841332)
- Methotrexate inhibits the reaction [Cisplatin results in increased positive regulation of cell death], in MCF-7 Cells (PMID 24736981)
- NFE2L2 protein inhibits the reaction [Cisplatin results in increased positive regulation of cell death], in Pleura, Epithelial Cells, Cell Line, Tumor (PMID 25896339)
- notoginsenoside R1 promotes the reaction [Cisplatin results in increased positive regulation of cell death], in HeLa Cells (PMID 23900706)
- Oxygen deficiency inhibits the reaction [Cisplatin results in increased positive regulation of cell death], in Neuroglia, Cell Line, Tumor (PMID 31586452)
- PRDX2 protein inhibits the reaction [Cisplatin results in increased positive regulation of cell death], in Bone and Bones, Cell Line, Tumor (PMID 23911960)
- rebamipide inhibits the reaction [Cisplatin results in increased positive regulation of cell death], in Mouth, Keratinocytes, Cells, Cultured (PMID 29054700)
- SLC31A1 protein promotes the reaction [Cisplatin results in increased positive regulation of cell death], in Breast, Cell Line, Tumor (PMID 25091475)
- SLC31A2 protein inhibits the reaction [Cisplatin results in increased positive regulation of cell death], in Ovary, Cell Line, Tumor (PMID 24522273)
- sodium thiosulfate promotes the reaction [Cisplatin results in increased positive regulation of cell death], in Bone and Bones, Cell Line, Tumor (PMID 31978392)
- TP53 protein promotes the reaction [Cisplatin results in increased positive regulation of cell death], in Epithelial Cells, Cell Line, Tumor (PMID 19548002)
- TP53 protein promotes the reaction [Cisplatin results in increased positive regulation of cell death], in HCT116 Cells (PMID 29471073)
- verlukast promotes the reaction [Cisplatin results in increased positive regulation of cell death], in Kidney Tubules, Epithelial Cells, Cell Line (PMID 25841332)
- zinc protoporphyrin promotes the reaction [Cisplatin results in increased positive regulation of cell death], in Stomach, Epithelium, Cell Line, Tumor (PMID 22490514)
- [[Chlorpyrifos co-treated with decamethrin co-treated with polymarcine co-treated with Glyphosate] results in decreased susceptibility to Cisplatin] which results in increased positive regulation of cell migration, in Neuroglia, Cell Line, Tumor (PMID 32800223)
- [[Cisplatin results in decreased response to cisplatin] which results in decreased expression of MIR625 mRNA] which results in increased positive regulation of cell migration, in Lung, Cell Line, Tumor (PMID 34664776)
- [[Cisplatin results in decreased response to cisplatin] which results in increased expression of SNAP47 mRNA alternative form] which results in increased positive regulation of cell migration, in Lung, Cell Line, Tumor (PMID 34664776)
- [[Cisplatin results in decreased response to cisplatin] which results in increased expression of WEE1 protein] which results in increased positive regulation of cell migration, in Lung, Cell Line, Tumor (PMID 34664776)
- 5-Methoxypsoralen promotes the reaction [Cisplatin results in decreased positive regulation of cell population proliferation], in Ovary, Cell Line, Tumor (PMID 29079042)
- ABCC5 protein inhibits the reaction [Cisplatin results in decreased positive regulation of cell population proliferation], in HEK293 Cells (PMID 15897250)
- caffeic acid promotes the reaction [[Metformin co-treated with Cisplatin] results in decreased positive regulation of cell population proliferation], in Cervix Uteri, Epithelial Cells, Cell Line, Tumor (PMID 28576465)
- Cisplatin promotes the reaction [Metformin results in decreased positive regulation of cell population proliferation], in Cervix Uteri, Epithelial Cells, Cell Line, Tumor (PMID 28576465)
- Cisplatin results in decreased positive regulation of cell population proliferation, in Bone and Bones, Cell Line, Tumor (PMID 22580740)
- Cisplatin results in decreased positive regulation of cell population proliferation, in Lung, Cell Line, Tumor (PMID 24345465, 28191284)
- Cisplatin results in decreased positive regulation of cell population proliferation, in HEK293 Cells (PMID 15897250)
- Cisplatin results in decreased positive regulation of cell population proliferation, in MCF-7 Cells (PMID 22552402)
- Cisplatin results in decreased positive regulation of cell population proliferation, in Neural Stem Cells, Cell Line, Tumor (PMID 27840903)
- Cisplatin results in decreased positive regulation of cell population proliferation, in Cervix Uteri, Epithelial Cells, Cell Line, Tumor (PMID 28576465)
- Cisplatin results in decreased positive regulation of cell population proliferation, in Ovary, Cell Line, Tumor (PMID 29079042)
- [Cisplatin results in decreased response to antineoplastic agent] inhibits the reaction [Arsenic Trioxide results in decreased positive regulation of cell population proliferation], in Lung, Cell Line, Tumor (PMID 24345465)
- [Cisplatin results in decreased response to antineoplastic agent] inhibits the reaction [Cisplatin results in decreased positive regulation of cell population proliferation], in Lung, Cell Line, Tumor (PMID 24345465)
- [Cisplatin results in decreased response to antineoplastic agent] inhibits the reaction [Gemcitabine results in decreased positive regulation of cell population proliferation], in Lung, Cell Line, Tumor (PMID 24345465)
- [Cisplatin results in decreased response to antineoplastic agent] inhibits the reaction [Paclitaxel results in decreased positive regulation of cell population proliferation], in Lung, Cell Line, Tumor (PMID 24345465)
- [Cisplatin results in decreased response to antineoplastic agent] inhibits the reaction [Topotecan results in decreased positive regulation of cell population proliferation], in Lung, Cell Line, Tumor (PMID 24345465)
- [[Cisplatin results in decreased response to cisplatin] which results in decreased expression of MIR625 mRNA] which results in increased positive regulation of cell population proliferation, in Lung, Cell Line, Tumor (PMID 34664776)
- [[Cisplatin results in decreased response to cisplatin] which results in increased expression of SNAP47 mRNA alternative form] which results in increased positive regulation of cell population proliferation, in Lung, Cell Line, Tumor (PMID 34664776)
- [[Cisplatin results in decreased response to cisplatin] which results in increased expression of WEE1 protein] which results in increased positive regulation of cell population proliferation, in Lung, Cell Line, Tumor (PMID 34664776)
- [Metformin co-treated with Cisplatin] results in decreased positive regulation of cell population proliferation, in Cervix Uteri, Epithelial Cells, Cell Line, Tumor (PMID 28576465)
- Methoxsalen promotes the reaction [Cisplatin results in decreased positive regulation of cell population proliferation], in Ovary, Cell Line, Tumor (PMID 29079042)
- sanguinarine promotes the reaction [Cisplatin results in decreased positive regulation of cell population proliferation], in Lung, Cell Line, Tumor (PMID 24345465)
- [alisol B 23-acetate results in increased positive regulation of cellular response to drug] which results in increased susceptibility to Cisplatin, in Hep G2 Cells, K562 Cells (PMID 15294447)
- Cisplatin results in increased positive regulation of cellular response to oxidative stress, in Kidney Tubules, Proximal, Cell Line (PMID 37987512)
- MIR375 inhibits the reaction [tanshinone II A sodium sulfonate inhibits the reaction [Cisplatin results in increased positive regulation of cellular response to oxidative stress]], in Kidney Tubules, Proximal, Cell Line (PMID 37987512)
- MIR375 promotes the reaction [Cisplatin results in increased positive regulation of cellular response to oxidative stress], in Kidney Tubules, Proximal, Cell Line (PMID 37987512)
- SLC7A11 protein inhibits the reaction [Cisplatin results in increased positive regulation of cellular response to oxidative stress], in Kidney Tubules, Proximal, Cell Line (PMID 37987512)
- tanshinone II A sodium sulfonate inhibits the reaction [Cisplatin results in increased positive regulation of cellular response to oxidative stress], in Kidney Tubules, Proximal, Cell Line (PMID 37987512)
- tanshinone II A sodium sulfonate promotes the reaction [Cisplatin results in increased positive regulation of cellular response to oxidative stress], in Stomach, Cell Line, Tumor (PMID 37987512)
- CDKN1A protein promotes the reaction [Cisplatin results in increased positive regulation of ferroptosis], in Kidney, Kidney Tubules, Cell Line (PMID 39353481)
- Cisplatin results in increased positive regulation of ferroptosis, in Kidney, Kidney Tubules, Cell Line (PMID 39353481)
- Cisplatin results in increased positive regulation of hippo signaling, in HEK293 Cells (PMID 23671600)
- [Cisplatin co-treated with CDKN1A protein] results in increased positive regulation of JNK cascade, in Larynx, Epithelial Cells, Cell Line, Tumor (PMID 18483502)
- Cisplatin results in increased positive regulation of JNK cascade, in Larynx, Epithelial Cells, Cell Line, Tumor (PMID 18483502)
- BAX protein promotes the reaction [Cisplatin results in increased positive regulation of mitochondrial membrane permeability involved in apoptotic process], in Cell Line, Tumor (PMID 22285227)
- BCL2 protein inhibits the reaction [Cisplatin results in increased positive regulation of mitochondrial membrane permeability involved in apoptotic process], in Cell Line, Tumor (PMID 22285227)
- Cisplatin results in increased positive regulation of mitochondrial membrane permeability involved in apoptotic process, in Cell Line, Tumor (PMID 22285227)
- VDAC1 protein promotes the reaction [Cisplatin results in increased positive regulation of mitochondrial membrane permeability involved in apoptotic process], in Cell Line, Tumor (PMID 22285227)
- [NFE2L2 protein results in decreased susceptibility to Cisplatin] which results in increased positive regulation of mitochondrial membrane potential, in Lung, Cell Line, Tumor (PMID 33148531)
- [N-(oxo-5,6-dihydrophenanthridin-2-yl)-N,N-dimethylacetamide hydrochloride affects the susceptibility to Cisplatin] which results in increased positive regulation of mitochondrial membrane potential, in Kidney Tubules, Proximal, Epithelial Cells, Cell Line, Transformed (PMID 27722009)
- [SIRT3 protein affects the susceptibility to Cisplatin] which results in increased positive regulation of mitochondrial membrane potential, in Kidney Tubules, Proximal, Epithelial Cells, Cell Line, Transformed (PMID 27722009)
- SIRT3 protein promotes the reaction [[N-(oxo-5,6-dihydrophenanthridin-2-yl)-N,N-dimethylacetamide hydrochloride affects the susceptibility to Cisplatin] which results in increased positive regulation of mitochondrial membrane potential], in Kidney Tubules, Proximal, Epithelial Cells, Cell Line, Transformed (PMID 27722009)
- trigonelline inhibits the reaction [[NFE2L2 protein results in decreased susceptibility to Cisplatin] which results in increased positive regulation of mitochondrial membrane potential], in Lung, Cell Line, Tumor (PMID 33148531)
- [caffeic acid co-treated with Cisplatin] promotes the reaction [Metformin results in decreased positive regulation of mitotic cell cycle], in Cervix Uteri, Epithelial Cells, Cell Line, Tumor (PMID 28576465)
- [caffeic acid co-treated with Cisplatin] results in decreased positive regulation of mitotic cell cycle, in Cervix Uteri, Epithelial Cells, Cell Line, Tumor (PMID 28576465)
- CDKN1A protein affects the reaction [Cisplatin results in decreased positive regulation of mitotic cell cycle], in Larynx, Epithelial Cells, Cell Line, Tumor (PMID 18483502)
- Cisplatin promotes the reaction [[Metformin co-treated with caffeic acid] results in decreased positive regulation of mitotic cell cycle], in Cervix Uteri, Epithelial Cells, Cell Line, Tumor (PMID 28576465)
- Cisplatin results in decreased positive regulation of mitotic cell cycle, in Larynx, Epithelial Cells, Cell Line, Tumor (PMID 18483502)
- Cisplatin results in decreased positive regulation of mitotic cell cycle, in Cervix Uteri, Epithelial Cells, Cell Line, Tumor (PMID 28576465)
- [Metformin co-treated with caffeic acid co-treated with Cisplatin] results in decreased positive regulation of mitotic cell cycle, in Cervix Uteri, Epithelial Cells, Cell Line, Tumor (PMID 28576465)
- [Metformin co-treated with caffeic acid] promotes the reaction [Cisplatin results in decreased positive regulation of mitotic cell cycle], in Cervix Uteri, Epithelial Cells, Cell Line, Tumor (PMID 28576465)
- [[Metformin co-treated with Cisplatin] results in increased susceptibility to caffeic acid] which results in decreased positive regulation of mitotic cell cycle, in Cervix Uteri, Epithelial Cells, Cell Line, Tumor (PMID 28576465)
- Metformin promotes the reaction [[caffeic acid co-treated with Cisplatin] results in decreased positive regulation of mitotic cell cycle], in Cervix Uteri, Epithelial Cells, Cell Line, Tumor (PMID 28576465)
- Cisplatin results in decreased positive regulation of mitotic cell cycle phase transition, in Kidney Tubules, Proximal, Cell Line (PMID 28414026)
- Cisplatin results in decreased positive regulation of mitotic cell cycle phase transition, in Neural Stem Cells, Cell Line, Tumor (PMID 27840903)
- formononetin inhibits the reaction [Cisplatin results in decreased positive regulation of mitotic cell cycle phase transition], in Kidney Tubules, Proximal, Cell Line (PMID 28414026)
- Cisplatin affects positive regulation of necrotic cell death, in Skin, Cell Line, Tumor (PMID 24196280)
- [Chlorpyrifos co-treated with decamethrin co-treated with polymarcine co-treated with Glyphosate] inhibits the reaction [Cisplatin results in increased positive regulation of reactive oxygen species biosynthetic process], in Neuroglia, Cell Line, Tumor (PMID 32800223)
- [Cisplatin co-treated with fangchinoline] results in increased positive regulation of reactive oxygen species biosynthetic process, in Lung, Cell Line, Tumor (PMID 37689368)
- Cisplatin promotes the reaction [CP-673,451 results in increased positive regulation of reactive oxygen species biosynthetic process], in A549 Cells (PMID 29857117)
- Cisplatin results in increased positive regulation of reactive oxygen species biosynthetic process, in Ovary, Cell Line, Tumor (PMID 24999622)
- Cisplatin results in increased positive regulation of reactive oxygen species biosynthetic process, in Pleura, Epithelial Cells, Cell Line, Tumor (PMID 25896339)
- Cisplatin results in increased positive regulation of reactive oxygen species biosynthetic process, in Bronchi, Epithelial Cells, Cell Line (PMID 28624442)
- Cisplatin results in increased positive regulation of reactive oxygen species biosynthetic process, in Bronchi, Epithelial Cells, Cell Line, Transformed (PMID 28624442)
- Cisplatin results in increased positive regulation of reactive oxygen species biosynthetic process, in Bronchi, Epithelial Cells, Neoplastic Stem Cells (PMID 28624442)
- Cisplatin results in increased positive regulation of reactive oxygen species biosynthetic process, in A549 Cells (PMID 29857117)
- Cisplatin results in increased positive regulation of reactive oxygen species biosynthetic process, in Neuroglia, Cell Line, Tumor (PMID 32800223)
- Cisplatin results in increased positive regulation of reactive oxygen species biosynthetic process, in Colon, Cell Line, Tumor (PMID 34822033)
- Cisplatin results in increased positive regulation of reactive oxygen species biosynthetic process, in Kidney Tubules, Proximal (PMID 37087747)
- Cisplatin results in increased positive regulation of reactive oxygen species biosynthetic process, in Kidney Tubules, Proximal, Cell Line (PMID 37987512)
- Cisplatin results in increased positive regulation of reactive oxygen species biosynthetic process, in Kidney, Kidney Tubules, Cell Line (PMID 39353481)
- CP-673,451 promotes the reaction [Cisplatin results in increased positive regulation of reactive oxygen species biosynthetic process], in A549 Cells (PMID 29857117)
- Deferoxamine inhibits the reaction [Cisplatin results in increased positive regulation of reactive oxygen species biosynthetic process], in Kidney, Kidney Tubules, Cell Line (PMID 39353481)
- FBP1 protein inhibits the reaction [[sodium bichromate results in decreased response to antineoplastic agent] inhibits the reaction [Cisplatin results in increased positive regulation of reactive oxygen species biosynthetic process]], in Bronchi, Epithelial Cells, Neoplastic Stem Cells (PMID 28624442)
